Organism: Ovis aries (Sheep)

Member: F-box/LRR-repeat protein 21, gene Fbxl21, UniProt B3FL73
  Location: Cytoplasm, cytosol. Nucleus
  Function: Substrate-recognition component of the SCF(FBXL21) E3 ubiquitin ligase complex involved in circadian rhythm function. Plays a key role in the maintenance of both the speed and the robustness of the circadian clock oscillation. The SCF(FBXL21) complex mainly acts in the cytosol and mediates ubiquitination of CRY proteins (CRY1 and CRY2), leading to CRY proteins stabilization. The SCF(FBXL21) complex counteracts the activity of the SCF(FBXL3) complex and protects CRY proteins from degradation. Involved in the hypothalamic suprachiasmatic nucleus (SCN) clock regulating temporal organization of the daily activities.

Pathway: protein ubiquitination (protein modification) in Ovis aries (Sheep).
